testis-specific serine kinase
KEGG ortholog K08811
Symbol: TSSK, STK22
EC: 2.7.11.1

## Functional classification
- KEGG Orthology (KO) > Brite Hierarchies > Protein families: metabolism > Protein kinases
- KEGG Orthology (KO) > Brite Hierarchies > Protein families: signaling and cellular processes > Cilium and associated proteins
- Enzymes > 2. Transferases > 2.7  Transferring phosphorus-containing groups > 2.7.11  Protein-serine/threonine kinases > 2.7.11.1  non-specific serine/threonine protein kinase
- Protein kinases > Serine/threonine kinases: CAMK group > TSSK family
- Cilium and associated proteins > Motile cilia and associated proteins > Sperm associated proteins

## Genes in model organisms
- Homo sapiens (human): TSSK2, TSSK4, TSSK3, TSSK1B, TSSK6
- Mus musculus (house mouse): Tssk1, Tssk2, Tssk3, Tssk4, Tssk6
- Drosophila melanogaster (fruit fly): Tssk, CG9222
- Caenorhabditis elegans (nematode): tag-344, C27D6.11, Y38H8A.4
- Rattus norvegicus (rat): Tssk1b, Tssk4, Tssk6, Tssk3, Tssk2
- Danio rerio (zebrafish): tssk6

## References
- Xu B et al. TSKS concentrates in spermatid centrioles during flagellogenesis. Dev Biol 319:201-10 (2008) doi:10.1016/j.ydbio.2008.03.043
